Ctsa: innate immunity interactions
Curated in InnateDB. Organism: Mus musculus.

Complex of 291 interactors (physical association; G3bp1 rna, Mug1 rna, Sepsecs rna, Kif24 rna, Rtn3 rna, Tmem210 rna, Bpifb5 rna, Bcas1 rna, Mamld1 rna, 4933411K16Rik rna, Mfge8 rna, Tead3 rna, Cope rna, P4htm rna, Dnttip1 rna, Rab11fip2 rna, Dnajc10 rna, Src rna, Fbxo28 rna, Fstl4 rna, Mrpl15 rna, Zc3h10 rna, Mob3b rna, Mt4 rna, Bdkrb1 rna, Hmox1 rna, 6030452D12Rik rna, Ubr3 rna, Ikbke rna, Ctnna1 rna, Dcaf7 rna, Kndc1 rna, Camk1g rna, Dcaf5 rna, Hira rna, Ranbp2 rna, Kpnb1 rna, Mink1 rna, BC025446 rna, 1700019G17Rik rna, Ddx17 rna, Taar9 rna, Pgf rna, Mapk8ip2 rna, Rps2 rna, Slc25a4 rna, Chid1 rna, Slc25a1 rna, Pycrl rna, Tmprss3 rna, Gm6460 rna, Draxin rna, Tnxb rna, Fus rna, Rangap1 rna, Stk17b rna, Gtpbp6 rna, Fgfr4 rna, Miox rna, 2310061C15Rik rna, Tnrc6c rna, Nlrc5 rna, Epn1 rna, Dlst rna, Neu1 rna, Asb13 rna, Rere rna, Luc7l2 rna, Srsf1 rna, Ccnc rna, Ebf4 rna, Chd4 rna, Mknk2 rna, Hadh rna, Scarf2 rna, 2310036O22Rik rna, Acsf2 rna, Cxcr4 rna, Ddi2 rna, Mtch2 rna, Zfp692 rna, Ifngr2 rna, March6 rna, Rundc3a rna, Snhg3 rna, Kpna2 rna, Sox15 rna, BC005537 rna, Hdac10 rna, Pcsk7 rna, Npm3 rna, Pfkl rna, Gabarap rna, Serpina10 rna, Ddx51 rna, Sdk2 rna, Csnk1g2 rna, Pi4ka rna, Rnf115 rna, Sumo3 rna, Gnpat rna, Masp2 rna, Tbrg4 rna, Vamp2 rna, Sdf2l1 rna, Alg9 rna, Cth rna, Parvg rna, Tssk5 rna, Sh3rf1 rna, Zranb2 rna, Sec24c rna, Recql5 rna, Psmd6 rna, Parl rna, Rsl24d1 rna, Rnf5 rna, Mdn1 rna, Rab4b rna, Rexo1 rna, Thumpd3 rna, Atp13a2 rna, Pou2af1 rna, Timm23 rna, Chd3 rna, Tmbim6 rna, Ifrd2 rna, Srsf5 rna, Gnas rna, Smg5 rna, Hnrnpab rna, Mal rna, Pex19 rna, Srpr rna, Rnf4 rna, Olfr1163 rna, Traf2 rna, Bap1 rna, Aspa rna, Shisa5 rna, Acaca rna, Ddx50 rna, Olfr684 rna, Rbx1 rna, Coq6 rna, Dtnb rna, Eif4g1 rna, Morc2a rna, Opn5 rna, Anapc2 rna, Lrrc33 rna, Rabggtb rna, Pdia6 rna, Tcf3 rna, Glt8d1 rna, Wdr61 rna, Inhbb rna, Adnp2 rna, Ilf3 rna, Ubp1 rna, Ranbp3 rna, R3hdm1 rna, Mcm7 rna, Xrn2 rna, Hiat1 rna, Mcm4 rna, Pa2g4 rna, P2rx4 rna, Dand5 rna, Slc29a1 rna, Elovl1 rna, Ccna2 rna, Rbm38 rna, Dtymk rna, Appbp2 rna, ORF61 rna, Mef2d rna, Mkrn1 rna, Tkt rna, Ddx49 rna, Dgkz rna, Amy1 rna, Nat10 rna, Ankzf1 rna, Cabin1 rna, Ptp4a2 rna, Lactb2 rna, Pml rna, Imp3 rna, Polr2d rna, Bst2 rna, Emd rna, 2010204K13Rik rna, D4Wsu53e rna, Lrrc71 rna, Rcl1 rna, Arhgap23 rna, Ahcy rna, Bhlhe40 rna, Cyb5r1 rna, Bag3 rna, Ivns1abp rna, Lphn1 rna, Ak2 rna, Spcs3 rna, Tug1 rna, Nedd8 rna, B4galt1 rna, Pitpnm2 rna, 2410001C21Rik rna, Actc1 rna, Rasal1 rna, Rnf123 rna, TDPOZ1 rna, 1300001I01Rik rna, Xrcc6bp1 rna, Rer1 rna, Cyb5b rna, Pcnp rna, Stmn1 rna, Nup62 rna, Gna11 rna, Ncapd2 rna, Dpp7 rna, Vipas39 rna, Arfgap1 rna, Cd72 rna, Mll2 rna, Klhdc2 rna, Mll3 rna, Rmnd1 rna, 2810008D09Rik rna, Wdr77 rna, Slc35c2 rna, Tlk2 rna, Pdcd6 rna, Irf3 rna, Rgl2 rna, Rrnad1 rna, Clk1 rna, BC005624 rna, Zcchc17 rna, Fermt3 rna, Dync1li1 rna, Ing4 rna, Ace rna, Mettl22 rna, Tef rna, Dnaja3 rna, Pafah1b3 rna, Pdcd11 rna, Atp2a1 rna, Sall1 rna, Ctsa rna, Atg4d rna, Rbm6 rna, Slc25a12 rna, Psmb7 rna, Dctn2 rna, Ino80 rna, Chtop rna, Fbxl3 rna, Bmi1 rna, Csnk1d rna, Arl1 rna, Clcn4-2 rna, Tuba3a rna, Oxct1 rna, Trim25 rna, Tbc1d23 rna, Pnp rna, Mbtd1 rna, Trim11 rna, Akt3 rna, Kif1c rna, Prpsap1 rna, Smap2 rna, Larp1 rna, Olfr456 rna, Supt4h1 rna, Spata2 rna, Uhrf1bp1l rna, Sae1 rna). rna immunoprecipitation, B cell, spleen, PMID 23553835